In vitro evaluation of the impact of Covid-19 therapeutic agents on the hydrolysis of the antiviral prodrug remdesivir
In vitro evaluation of the impact of Covid-19 therapeutic agents on the hydrolysis of the antiviral prodrug remdesivir. Qingchen Zhang, et al. Chem Biol Interact. 2022 Aug 11 ;365:110097-110097. PMC9367181, F1

Metabolic pathway of RDV.
